Reaction: S-adenosyl-L-homocysteine (MNXM1102167) + nocamycin I (MNXM496765) = S-adenosyl-L-methionine (MNXM1363767) + nocamycin E (MNXM746335)
Mass and charge balanced.

The same reaction in each source database:
- KEGG: S-Adenosyl-L-methionine + Nocamycin E <=> S-Adenosyl-L-homocysteine + Nocamycin I
- MetaCyc: S-adenosyl-L-methionine + nocamycin E => nocamycin I + S-adenosyl-L-homocysteine
- Rhea: nocamycin E + S-adenosyl-L-methionine = nocamycin I + S-adenosyl-L-homocysteine
- ModelSEED: S-Adenosyl-L-methionine + nocamycin E = S-Adenosyl-homocysteine + BU-2313B

Names: S-adenosyl-L-methionine:nocamycin E O-methyltransferase; nocamycin O-methyltransferase
EC numbers: 2.1.1.351 (nocamycin O-methyltransferase); 2.1.1.go
Source identifiers: KEGG R12263, MetaCyc RXN-19059, Rhea 56844, ModelSEED rxn42037
MetaNetX MNXR163739
